GAGE12I (Homo sapiens): relations recorded in Comparative Toxicogenomics Database

GAGE12I is affected by cadmium atom [PMID 24376830].